L-arginine degradation I (arginase pathway)

Organism: Arabidopsis thaliana
Source: AraCyc 15.0

Identifier: ARGASEDEG-PWY
Synonyms: L-glutamate biosynthesis; L-arginase degradative pathway; arginase degradative pathway; glutamate biosynthesis
Pathway class: L-arginine Degradation; L-glutamate Biosynthesis
Linked pathways: L-glutamate -> L-glutamate degradation I
Evidence: experimental
References: PMID 18621980, 18419821

Summary:
General Background

Arginase-mediated L-arginine degradation is widely distributed in the biosphere, and is found in all primary kingdoms [PMID 8759304]. The first step in this process, catalyzed by the enzyme arginase, is the hydrolysis of L-arginine to form L-ornithine and urea.

There are many variations of the arginase pathway, since the fate of the products of the arginase reaction may be different in different organisms. Variants of arginase-based L-arginine-degradation pathways include arginine degradation I (arginase pathway), arginine degradation VI (arginase 2 pathway), and arginine degradation VII (arginase 3 pathway).

About This Pathway

This variant is the "classical" arginase pathway, having the widest distribution. The pathway is found in mammals as well as many bacteria. In this pathway L-arginine is converted into L-glutamate in a series of three steps; following the initial step, catalyzed by arginase, L-ornithine is converted to L-glutamate γ-semialdehyde by ornithine aminotransferase (OAT). L-glutamate γ-semialdehyde undergoes a spontaneous conversion to (S)-1-pyrroline-5-carboxylate, which is then converted in the third step, catalyzed by Δ-1-pyrroline-5-carboxylate dehydrogenase, to L-glutamate. In a subsequent step glutamate dehydrogenase (GDH) removes the amino group from L-glutamate, generating 2-oxoglutarate, which is fed to the TCA cycle (see glutamate degradation I). Such conversion into L-glutamate is a common route for the degradation of amino acids, including L-glutamine, L-histidine, and L-proline (see the pathways glutamine degradation I, histidine degradation I and proline degradation).

In mammals, the enzymes catalyzing the reactions of this pathway are present in the mitochondrial matrix. There are two isoforms of mammalian arginases - a mitochondrial form, including the humane arginase type 2, and a cytosolic form, which includes the human arginase type 1. The cytosolic arginases, however, are believed to be involved mostly in the urea cycle (see urea cycle) [PMID 6408859], although this notion has been questioned [PMID 15050972]. Human arginases were found in many tissues, including kidney and prostate, brain, skeletal muscle, placenta, lung, mammary gland, macrophage, uterus, testis, and gut [PMID 9256072, 15050972].

In prokaryotes, this pathway is used for the catabolism of L-arginine as either a carbon or a nitrogen source. Arginases have been detected in and characterized from several species, including bacilii [PMID 2029528, 7540694], agrobacteria [PMID 3758074, 3957872], cyanobacteria [PMID 100070, 10648527], Proteus spp. [PMID 4579440], Thermus aquaticus [PMID 64178], and mycobacteria [PMID 13192096]. However, in most of these cases the fate of L-ornithine is not known [PMID 3534538]. In some cases L-arginine can can be utilized by the organism as both carbon and nitrogen source, while in others it is used only as a nitrogen source. In addition, some organisms possess the enzyme urease, which converts the urea formed by arginase into carbon monoxide and ammonia, a favorite nitrogen source.

In some strains, such as Bacillus licheniformis, the pathway is subject to strong catabolite repression during growth on glucose [PMID 5674049]. In some strains, the pathway is also subject to nitrogen catabolite repression. Such regulation is species specific and is not universal [PMID 6124533].

Although this pathway was not originally believed to act in plants, later studies provided evidence for its existence [PMID 18419821, 18621980]. For example, in Pinus sylvestris (Scots pine), this pathway appears to be required to provide the glutamate that is needed for glutamine biosynthesis during the early stages of seed germination [PMID 18621980]. However, further work will be required to determine if this is the only pathway that operates in plants, or whether additional pathways such as arginine degradation VI (arginase 2 pathway) can also contribute to arginine degradation [PMID 18419821, 9576796].

Steps:
1. H2O + L-arginine => urea + L-ornithine (EC 3.5.3.1; ARGINASE-RXN)
   enzyme: arginase, encoded by ARGAH2 (AT4G08900.1); evidence: experimental, PMID 7770544, 7770520. Note: The cDNA encoding arginase (EC 3.5.3.1) has been identified in Arabidopsis thaliana. Its molecular function of catalyzing the hydrolysis of L-arginine to form urea and L-ornithine has bee confirmed by functional complementation of an arginase-deficient yeast mutant. It has been suggested that the enzyme is involved in the mobilization of storage protein nitrogen [PMID 7770544]. The relationship of this urea cycle enzyme with the urea degradation has been demonstrated by the inhibition of urease which resulted in the accumulation of urea due to the metabolic activity of arginase [PMID 7770520].
   enzyme: arginase, encoded by ARGAH1 (AT4G08870.1); evidence: experimental, PMID 18425591
   enzyme: arginase, encoded by ARGAH2 (AT4G08900.1); evidence: experimental, PMID 7770544
2. L-ornithine + 2-oxoglutarate <=> L-glutamate + L-glutamate-5-semialdehyde (EC 2.6.1.13; ORNITHINE-GLU-AMINOTRANSFERASE-RXN)
   no enzyme is linked to this step in the database
3. L-glutamate-5-semialdehyde + H2O + NAD+ => L-glutamate + NADH + 2 H+ (EC 1.2.1.88; RXN-14116)
   enzyme: 1-pyrroline-5-carboxylate dehydrogenase, encoded by AT5G62530.1; located in mitochondrion; evidence: experimental, PMID 15548746
   enzyme: 1-pyrroline-5-carboxylate dehydrogenase, encoded by AT5G62530.1; located in mitochondrion; evidence: computational

Genes (4): ARGAH1, ARGAH2, ALDH12A1, DELTA-OAT
